iPC815: Cofactor and Prosthetic Group Biosynthesis
Organism: Yersinia pestis CO92
126 reactions and 114 genes.

1. GDP diphosphokinase, EC 2.7.6.5
   ATP + GDP -> AMP + H+ + Guanosine 3',5'-bis(diphosphate)  (cytosol)
   Genes: relA [YPO3380] or spoT [YPO0038]

2. Guanosine-3',5'-bis(diphosphate) 3'-diphosphatase, EC 3.1.7.2
   H2O + Guanosine 3',5'-bis(diphosphate) -> GDP + Diphosphate  (cytosol)
   Genes: spoT [YPO0038]

3. Acyl-carrier protein synthase, EC 2.7.8.7
   Apoprotein + CoA -> Acyl carrier protein + H+ + Adenosine 3',5'-bisphosphate  (cytosol)
   Genes: acpS [YPO2929]

4. 4-amino-4-deoxychorismate synthase, EC 2.6.1.85
   Chorismate + L-Glutamine -> 4-amino-4-deoxychorismate + L-Glutamate  (cytosol)
   Genes: YPO_RS01855 [YPO0169] and pabB [YPO1773]

5. 4-aminobenzoate synthase, EC 4.1.3.38
   4-amino-4-deoxychorismate -> 4-Aminobenzoate + H+ + Pyruvate  (cytosol)
   Genes: pabC [YPO1603]

6. Dihydropteroate synthase, EC 2.5.1.15
   4-Aminobenzoate + 6-hydroxymethyl-dihydropterin pyrophosphate -> Dihydropteroate + Diphosphate  (cytosol)
   Genes: folP [YPO3501]

7. Dihydrofolate synthase, EC 6.3.2.12, 6.3.2.17
   ATP + Dihydropteroate + L-Glutamate -> ADP + 7,8-Dihydrofolate + H+ + Phosphate  (cytosol)
   Genes: folC [YPO2769]

8. Dihydrofolate reductase, EC 1.5.1.3
   7,8-Dihydrofolate + H+ + NADPH <-> NADP+ + 5,6,7,8-Tetrahydrofolate  (cytosol)
   Genes: folA [YPO0486]

9. 1-deoxy-D-xylulose 5-phosphate synthase, EC 2.2.1.7
   Glyceraldehyde 3-phosphate + H+ + Pyruvate -> CO2 + 1-deoxy-D-xylulose 5-phosphate  (cytosol)
   Genes: dxs [YPO3177]

10. 1-deoxy-D-xylulose reductoisomerase, EC 1.1.1.267
   1-deoxy-D-xylulose 5-phosphate + H+ + NADPH -> 2-C-methyl-D-erythritol 4-phosphate + NADP+  (cytosol)
   Genes: ispC [YPO1048]

11. 2-C-methyl-D-erythritol 4-phosphate cytidylyltransferase, EC 2.7.7.60
   2-C-methyl-D-erythritol 4-phosphate + CTP + H+ -> 4-(cytidine 5'-diphospho)-2-C-methyl-D-erythritol + Diphosphate  (cytosol)
   Genes: ispD [YPO3361]

12. 4-(cytidine 5'-diphospho)-2-C-methyl-D-erythritol kinase, EC 2.7.1.148
   4-(cytidine 5'-diphospho)-2-C-methyl-D-erythritol + ATP -> 2-phospho-4-(cytidine 5'-diphospho)-2-C-methyl-D-erythritol + ADP + H+  (cytosol)
   Genes: ispE [YPO2014]

13. 2-C-methyl-D-erythritol 2,4-cyclodiphosphate synthase, EC 4.6.1.12
   2-phospho-4-(cytidine 5'-diphospho)-2-C-methyl-D-erythritol -> 2-C-methyl-D-erythritol 2,4-cyclodiphosphate + CMP  (cytosol)
   Genes: ispF [YPO3360]

14. 2C-methyl-D-erythritol 2,4 cyclodiphosphate dehydratase
   2-C-methyl-D-erythritol 2,4-cyclodiphosphate + NADH -> 1-hydroxy-2-methyl-2-(E)-butenyl 4-diphosphate + H2O + NAD+  (cytosol)
   Genes: ispG [YPO2879]

15. 1-hydroxy-2-methyl-2-(E)-butenyl 4-diphosphate reductase (dmpp), EC 1.17.1.2
   1-hydroxy-2-methyl-2-(E)-butenyl 4-diphosphate + H+ + NADH -> Dimethylallyl diphosphate + H2O + NAD+  (cytosol)
   Genes: ispH [YPO0477]

16. Dimethylallyltranstransferase, EC 2.5.1.1
   Dimethylallyl diphosphate + Isopentenyl diphosphate -> Geranyl diphosphate + Diphosphate  (cytosol)
   Genes: ispA [YPO3176]

17. Geranyltranstransferase, EC 2.5.1.10
   Geranyl diphosphate + Isopentenyl diphosphate -> Farnesyl diphosphate + Diphosphate  (cytosol)
   Genes: ispA [YPO3176]

18. Heme O synthase, EC 2.5.1.-
   Farnesyl diphosphate + H2O + Protoheme -> Heme O + Diphosphate  (cytosol)
   Genes: cyoE [YPO3168]

19. Octaprenyl pyrophosphate synthase, EC 2.5.1.90
   Farnesyl diphosphate + 5 Isopentenyl diphosphate -> All-trans-Octaprenyl diphosphate + 5 Diphosphate  (cytosol)
   Genes: ispB [YPO3513]

20. 1,4-dihydroxy-2-naphthoate octaprenyltransferase, EC 2.5.1.74
   1,4-Dihydroxy-2-naphthoate + H+ + All-trans-Octaprenyl diphosphate -> 2-Demethylmenaquinol 8 + CO2 + Diphosphate  (cytosol)
   Genes: YPO_RS01550 [YPO0104]

21. S-adenosylmethione:2-demthylmenaquinole methyltransferase (menaquinone 8), EC 2.1.1.163
   2-Demethylmenaquinol 8 + S-Adenosyl-L-methionine -> S-Adenosyl-L-homocysteine + H+ + Menaquinol 8  (cytosol)
   Genes: ubiE [YPO3781]

22. Hydroxybenzoate octaprenyltransferase, EC 2.5.1.39
   4-Hydroxybenzoate + All-trans-Octaprenyl diphosphate -> 3-Octaprenyl-4-hydroxybenzoate + Diphosphate  (cytosol)
   Genes: ubiA [YPO0311]

23. Octaprenyl-hydroxybenzoate decarboxylase, EC 4.1.1.98
   3-Octaprenyl-4-hydroxybenzoate + H+ -> 2-Octaprenylphenol + CO2  (cytosol)
   Genes: ubiD [YPO3769] or YPO_RS14860 [YPO2773]

24. 2-Octaprenylphenol hydroxylase
   2-Octaprenylphenol + 0.5 O2 -> 2-Octaprenyl-6-hydroxyphenol  (cytosol)
   Genes: ubiB [YPO3779]

25. 2-octaprenyl-6-hydroxyphenol methylase, EC 2.1.1.222
   2-Octaprenyl-6-hydroxyphenol + S-Adenosyl-L-methionine -> 2-Octaprenyl-6-methoxyphenol + S-Adenosyl-L-homocysteine + H+  (cytosol)
   Genes: ubiG [YPO1215]

26. 2-octaprenyl-6-methoxyphenol hydroxylase
   2-Octaprenyl-6-methoxyphenol + 0.5 O2 -> 2-Octaprenyl-6-methoxy-1,4-benzoquinol  (cytosol)
   Genes: ubiH [YPO0909]

27. 2-Octaprenyl-6-methoxy-benzoquinol methylase, EC 2.1.1.201
   2-Octaprenyl-6-methoxy-1,4-benzoquinol + S-Adenosyl-L-methionine -> 2-Octaprenyl-3-methyl-6-methoxy- 1,4-benzoquinol + S-Adenosyl-L-homocysteine + H+  (cytosol)
   Genes: ubiE [YPO3781]

28. 2-Octaprenyl-3-methyl-6-methoxy-1,4-benzoquinol hydroxylase
   2-Octaprenyl-3-methyl-6-methoxy- 1,4-benzoquinol + 0.5 O2 -> 2-Octaprenyl-3-methyl-5-hydroxy-6-methoxy-1,4-benzoquinol  (cytosol)
   Genes: ubiF [YPO2621]

29. 3-Dimethylubiquinonol 3-methyltransferase, EC 2.1.1.64
   2-Octaprenyl-3-methyl-5-hydroxy-6-methoxy-1,4-benzoquinol + S-Adenosyl-L-methionine -> S-Adenosyl-L-homocysteine + H+ + Ubiquinol-8  (cytosol)
   Genes: ubiG [YPO1215]

30. Undecaprenyl diphosphate synthase, EC 2.5.1.31
   Farnesyl diphosphate + 8 Isopentenyl diphosphate -> 8 Diphosphate + Undecaprenyl diphosphate  (cytosol)
   Genes: ispU [YPO1049]

31. 1-hydroxy-2-methyl-2-(E)-butenyl 4-diphosphate reductase (ipdp), EC 1.17.1.2
   1-hydroxy-2-methyl-2-(E)-butenyl 4-diphosphate + H+ + NADH -> H2O + Isopentenyl diphosphate + NAD+  (cytosol)
   Genes: ispH [YPO0477]

32. Pyridoxine 5'-phosphate synthase
   1-deoxy-D-xylulose 5-phosphate + NAD+ + O-Phospho-4-hydroxy-L-threonine -> CO2 + 2 H2O + H+ + NADH + Pyridoxine 5'-phosphate + Phosphate  (cytosol)
   Genes: pdxA [YPO0493] and pdxJ [YPO2930]

33. Pyridoxine 5'-phosphate oxidase, EC 1.4.3.5
   O2 + Pyridoxine 5'-phosphate -> Hydrogen peroxide + Pyridoxal 5'-phosphate  (cytosol)
   Genes: pdxH [YPO2370]

34. D-alanine transaminase
   D-Alanine + Pyridoxal 5'-phosphate -> Pyridoxamine 5'-phosphate + Pyruvate  (cytosol)
   Genes: ltaE [YPO1357] or glyA [YPO2907]

35. Pyridoxamine 5'-phosphate oxidase, EC 1.4.3.5
   H2O + O2 + Pyridoxamine 5'-phosphate -> Hydrogen peroxide + Ammonium + Pyridoxal 5'-phosphate  (cytosol)
   Genes: pdxH [YPO2370]

36. Alanine transaminase
   L-Alanine + Pyridoxal 5'-phosphate -> Pyridoxamine 5'-phosphate + Pyruvate  (cytosol)
   Genes: glyA [YPO2907] or ltaE [YPO1357]

37. Thiazole phosphate synthesis
   ATP + L-Cysteine + 1-deoxy-D-xylulose 5-phosphate + L-Tyrosine -> 4-Hydroxy-benzyl alcohol + 4-Methyl-5-(2-phosphoethyl)-thiazole + L-Alanine + AMP + CO2 + H2O + H+ + Diphosphate  (cytosol)
   Genes: yajL [YPO3172] and YPO_RS19730 [YPO3741] and (thiH [YPO3743] and YPO_RS19740 [YPO3742]) and thiI [YPO3173]

38. Thiamine-phosphate diphosphorylase, EC 2.5.1.3
   2-Methyl-4-amino-5-hydroxymethylpyrimidine diphosphate + 4-Methyl-5-(2-phosphoethyl)-thiazole + H+ -> Diphosphate + Thiamin monophosphate  (cytosol)
   Genes: thiE [YPO3740]

39. Thiamine-phosphate kinase, EC 2.7.4.16
   ATP + Thiamin monophosphate -> ADP + Thiamine diphosphate  (cytosol)
   Genes: thiL [YPO3180]

40. 2-oxoglutarate decarboxylase, EC 4.1.1.71
   2-Oxoglutarate + H+ + Thiamine diphosphate -> CO2 + Succinate semialdehyde-thiamin diphosphate anion  (cytosol)
   Genes: menD [YPO2527]

41. 2-succinyl-6-hydroxy-2,4-cyclohexadiene 1-carboxylate synthase
   Isochorismate + Succinate semialdehyde-thiamin diphosphate anion -> 2-Succinyl-6-hydroxy-2,4-cyclohexadiene-1-carboxylate + Pyruvate + Thiamine diphosphate  (cytosol)
   Genes: menD [YPO2527]

42. O-succinylbenzoate-CoA synthase, EC 4.2.1.113
   2-Succinyl-6-hydroxy-2,4-cyclohexadiene-1-carboxylate -> H2O + O-Succinylbenzoate  (cytosol)
   Genes: menC [YPO2524]

43. O-succinylbenzoate-CoA ligase, EC 6.2.1.26
   ATP + CoA + O-Succinylbenzoate -> AMP + Diphosphate + O-Succinylbenzoyl-CoA  (cytosol)
   Genes: menE [YPO2523]

44. Naphthoate synthase, EC 4.1.3.36
   O-Succinylbenzoyl-CoA -> CoA + 1,4-Dihydroxy-2-naphthoate  (cytosol)
   Genes: menB [YPO2525]

45. 8-amino-7-oxononanoate synthase, EC 2.3.1.47
   L-Alanine + H+ + Pimeloyl-CoA <-> 8-Amino-7-oxononanoate + CO2 + CoA  (cytosol)
   Genes: bioF [YPO1152]

46. Adenosylmethionine-8-amino-7-oxononanoate transaminase, EC 2.6.1.62
   8-Amino-7-oxononanoate + S-Adenosyl-L-methionine <-> S-Adenosyl-4-methylthio-2-oxobutanoate + 7,8-Diaminononanoate  (cytosol)
   Genes: bioA [YPO1150]

47. Gamma-glutamylcysteine synthetase, EC 6.3.2.2
   ATP + L-Cysteine + L-Glutamate -> ADP + Gamma-L-Glutamyl-L-cysteine + H+ + Phosphate  (cytosol)
   Genes: gshA [YPO3301]

48. Glutathione synthetase, EC 6.3.2.3
   ATP + Gamma-L-Glutamyl-L-cysteine + Glycine -> ADP + Reduced glutathione + H+ + Phosphate  (cytosol)
   Genes: gshB [YPO0935]

49. Glutathione oxidoreductase, EC 1.8.1.7
   Oxidized glutathione + H+ + NADPH <-> 2 Reduced glutathione + NADP+  (cytosol)
   Genes: gorA [YPO3977]

50. Glutamyl-tRNA synthetase, EC 6.1.1.17, 6.1.1.24
   ATP + L-Glutamate + TRNA (Glu) -> AMP + L-Glutamyl-tRNA(Glu) + Diphosphate  (cytosol)
   Genes: gltX [YPO2984]

51. Glutamyl-tRNA reductase, EC 1.2.1.70
   L-Glutamyl-tRNA(Glu) + H+ + NADPH -> L-Glutamate 1-semialdehyde + NADP+ + TRNA (Glu)  (cytosol)
   Genes: hemA [YPO2016]

52. Glutamate-1-semialdehyde aminotransferase, EC 5.4.3.8
   L-Glutamate 1-semialdehyde <-> 5-Amino-4-oxopentanoate  (cytosol)
   Genes: hemL [YPO3389]

53. Porphobilinogen synthase, EC 4.2.1.24
   2 5-Amino-4-oxopentanoate -> 2 H2O + H+ + Porphobilinogen  (cytosol)
   Genes: hemB [YPO3771]

54. Hydroxymethylbilane synthase, EC 2.5.1.61, 4.3.1.8
   H2O + 4 Porphobilinogen -> Hydroxymethylbilane + 4 Ammonium  (cytosol)
   Genes: hemC [YPO3849]

55. Uroporphyrinogen-III synthase, EC 4.2.1.75
   Hydroxymethylbilane -> H2O + Uroporphyrinogen III  (cytosol)
   Genes: hemD [YPO3850]

56. Uroporphyrinogen methyltransferase, EC 2.1.1.107
   2 S-Adenosyl-L-methionine + Uroporphyrinogen III -> 2 S-Adenosyl-L-homocysteine + Dihydrosirohydrochlorin + H+  (cytosol)
   Genes: hemX [YPO3851] or cysG [YPO0158]

57. Sirohydrochlorin dehydrogenase (NAD), EC 1.3.1.76
   Dihydrosirohydrochlorin + NAD+ -> H+ + NADH + Sirohydrochlorin  (cytosol)
   Genes: cysG [YPO0158]

58. Sirohydrochlorin ferrochelatase, EC 4.99.1.4
   Fe2+ + Sirohydrochlorin -> 3 H+ + Siroheme  (cytosol)
   Genes: cysG [YPO0158]

59. Uroporphyrinogen decarboxylase (uroporphyrinogen III), EC 4.1.1.37
   4 H+ + Uroporphyrinogen III -> 4 CO2 + Coproporphyrinogen III  (cytosol)
   Genes: hemE [YPO3734]

60. Coproporphyrinogen oxidase (O2 required), EC 1.3.3.3
   Coproporphyrinogen III + 2 H+ + O2 -> 2 CO2 + 2 H2O + Protoporphyrinogen IX  (cytosol)
   Genes: hemF [YPO3032]

61. Protoporphyrinogen oxidase (aerobic), EC 1.3.3.4
   1.5 O2 + Protoporphyrinogen IX -> 3 H2O + Protoporphyrin  (cytosol)
   Genes: hemG [YPO3761]

62. Ferrochelatase, EC 4.99.1.1
   Fe2+ + Protoporphyrin -> 2 H+ + Protoheme  (cytosol)
   Genes: hemH [YPO3117]

63. Protoporphyrinogen oxidase (anaerobic), EC 1.3.3.4
   3 Fumarate + Protoporphyrinogen IX -> Protoporphyrin + 3 Succinate  (cytosol)
   Genes: hemG [YPO3761]

64. Oxygen Independent coproporphyrinogen-III oxidase, EC 1.3.98.3, 1.3.99.22
   2 S-Adenosyl-L-methionine + Coproporphyrinogen III -> 2 CO2 + 2 5'-Deoxyadenosine + 2 L-Methionine + Protoporphyrinogen IX  (cytosol)
   Genes: hemW [YPO0946]

65. 5'-deoxyadenosine nuclosidase
   5'-Deoxyadenosine + H2O -> 5'-deoxyribose + Adenine  (cytosol)
   Genes: mtnN [YPO3384]

66. O-Phospho-4-hydroxy-L-threonine:2-oxoglutarate aminotransferase, EC 2.6.1.52
   L-Glutamate + 2-Oxo-3-hydroxy-4-phosphobutanoate <-> 2-Oxoglutarate + O-Phospho-4-hydroxy-L-threonine  (cytosol)
   Genes: serC [YPO1389]

67. 4-Hydroxy-L-threonine synthase, EC 4.2.3.1
   H2O + O-Phospho-4-hydroxy-L-threonine -> 4-Hydroxy-L-threonine + Phosphate  (cytosol)
   Genes: thrC [YPO0461]

68. 4-amino-2-methyl-5-phosphomethylpyrimidine synthetase
   5-amino-1-(5-phospho-D-ribosyl)imidazole + H2O + NAD+ -> 4-Amino-2-methyl-5-phosphomethylpyrimidine + 2 Formate + 3 H+ + NADH  (cytosol)
   Genes: thiC [YPO3739]

69. Phosphomethylpyrimidine kinase, EC 2.7.4.7
   4-Amino-2-methyl-5-phosphomethylpyrimidine + ATP -> 2-Methyl-4-amino-5-hydroxymethylpyrimidine diphosphate + ADP  (cytosol)
   Genes: thiD [YPO2859]

70. Aspartate 1-decarboxylase, EC 4.1.1.15, 4.1.1.11
   L-Aspartate + H+ -> Beta-Alanine + CO2  (cytosol)
   Genes: panD [YPO3403]

71. Pantothenate synthase, EC 6.3.2.1
   Beta-Alanine + ATP + (R)-Pantoate -> AMP + H+ + (R)-Pantothenate + Diphosphate  (cytosol)
   Genes: panC [YPO3402]

72. Pantothenate kinase, EC 2.7.1.33
   ATP + (R)-Pantothenate -> D-4'-Phosphopantothenate + ADP + H+  (cytosol)
   Genes: coaA [YPO3758]

73. Phosphopantothenate-cysteine ligase, EC 6.3.2.5
   D-4'-Phosphopantothenate + CTP + L-Cysteine -> N-((R)-4-Phosphopantothenoyl)-L-cysteine + CMP + H+ + Diphosphate  (cytosol)
   Genes: coaBC [YPO0048]

74. Phosphopantothenoylcysteine decarboxylase, EC 4.1.1.36
   N-((R)-4-Phosphopantothenoyl)-L-cysteine + H+ -> CO2 + Pantetheine 4'-phosphate  (cytosol)
   Genes: coaBC [YPO0048]

75. Pantetheine-phosphate adenylyltransferase, EC 2.7.7.3
   ATP + H+ + Pantetheine 4'-phosphate -> Dephospho-CoA + Diphosphate  (cytosol)
   Genes: coaD [YPO0053]

76. Dephospho-CoA kinase, EC 2.7.1.24
   ATP + Dephospho-CoA -> ADP + CoA + H+  (cytosol)
   Genes: coaE [YPO3430]

77. L-aspartate oxidase
   L-Aspartate + Ubiquinone-8 -> H+ + Iminoaspartate + Ubiquinol-8  (cytosol)
   Genes: nadB [YPO2710]

78. Quinolinate synthase, EC 2.5.1.72
   Dihydroxyacetone phosphate + Iminoaspartate -> 2 H2O + Phosphate + Quinolinate  (cytosol)
   Genes: nadA [YPO1127]

79. Nicotinate-nucleotide diphosphorylase (carboxylating), EC 2.4.2.19
   2 H+ + 5-Phospho-alpha-D-ribose 1-diphosphate + Quinolinate -> CO2 + Nicotinate D-ribonucleotide + Diphosphate  (cytosol)
   Genes: nadC [YPO3424]

80. L-aspartate oxidase
   L-Aspartate + Menaquinone 8 -> H+ + Iminoaspartate + Menaquinol 8  (cytosol)
   Genes: nadB [YPO2710]

81. L-aspartate oxidase, EC 1.5.99
   L-Aspartate + Fumarate -> H+ + Iminoaspartate + Succinate  (cytosol)
   Genes: nadB [YPO2710]

82. L-aspartate oxidase, EC 1.4.3.16
   L-Aspartate + O2 -> Hydrogen peroxide + H+ + Iminoaspartate  (cytosol)
   Genes: nadB [YPO2710]

83. Biotin sulfoxide reductase
   D-biotin d-sulfoxide + H+ + NADH -> Biotin + H2O + NAD+  (cytosol)
   Genes: YPO_RS04915 [YPO0794]

84. Biotin sulfoxide reductase, EC 1.-.-.-
   D-biotin d-sulfoxide + H+ + NADPH -> Biotin + H2O + NADP+  (cytosol)
   Genes: YPO_RS04915 [YPO0794]

85. Biotin synthase, EC 2.8.1.6
   S-Adenosyl-L-methionine + Dethiobiotin + Sulfur -> Biotin + 5'-Deoxyadenosine + H+ + L-Methionine  (cytosol)
   Genes: bioB [YPO1151]

86. Cobinamide adenyltransferase, EC 2.5.1.17
   ATP + Cobinamide + H+ <-> Adenosyl cobinamide + Inorganic triphosphate  (cytosol)
   Genes: cobO [YPO2214]

87. Cob(I)alamin adenosyltransferase, EC 2.5.1.17
   ATP + Cob(I)alamin + H+ <-> Adenosylcobalamin + Inorganic triphosphate  (cytosol)
   Genes: cobO [YPO2214]

88. Chorismate pyruvate lyase, EC 4.1.3.40
   Chorismate -> 4-Hydroxybenzoate + Pyruvate  (cytosol)
   Genes: ubiC [YPO0310]

89. 3,4-Dihydroxy-2-butanone-4-phosphate synthase, EC 4.1.99.12
   D-Ribulose 5-phosphate -> 3,4-dihydroxy-2-butanone 4-phosphate + Formate + H+  (cytosol)
   Genes: ribB [YPO0658]

90. Riboflavin synthase, EC 2.5.1.9, 2.5.1.78
   4-(1-D-Ribitylamino)-5-aminouracil + 3,4-dihydroxy-2-butanone 4-phosphate -> 6,7-Dimethyl-8-(1-D-ribityl)lumazine + 2 H2O + Phosphate  (cytosol)
   Genes: YPO_RS12950 [YPO2391]

91. Riboflavin synthase, EC 2.5.1.9
   2 6,7-Dimethyl-8-(1-D-ribityl)lumazine -> 4-(1-D-Ribitylamino)-5-aminouracil + Riboflavin  (cytosol)
   Genes: ribH [YPO3182]

92. Flavin reductase, EC 1.5.1.41, 1.5.1.30
   H+ + NADPH + Riboflavin -> NADP+ + Reduced riboflavin  (cytosol)
   Genes: (cysI [YPO3371] and cysJ [YPO3372]) or fre [YPO3768]

93. Flavin reductase (NAD), EC 1.5.1.41, 1.5.1.36
   H+ + NADH + Riboflavin -> NAD+ + Reduced riboflavin  (cytosol)
   Genes: fre [YPO3768]

94. Riboflavin kinase, EC 2.7.1.26
   ATP + Riboflavin -> ADP + FMN + H+  (cytosol)
   Genes: ribF [YPO0474]

95. FMN adenylyltransferase, EC 2.7.7.2
   ATP + FMN + H+ -> FAD + Diphosphate  (cytosol)
   Genes: ribF [YPO0474]

96. FMN reductase, EC 1.5.1.41, 1.5.1.42, 1.5.1.36, 1.5.1.39, 1.5.1.-
   FMN + H+ + NADH -> Reduced FMN + NAD+  (cytosol)
   Genes: ssuE [YPO3623] or fre [YPO3768]

97. FMN reductase, EC 1.5.1.38, 1.5.1.39, 1.5.1.-
   FMN + H+ + NADPH -> Reduced FMN + NADP+  (cytosol)
   Genes: ssuE [YPO3623] or (cysI [YPO3371] and cysJ [YPO3372]) or fre [YPO3768]

98. Dihydroneopterin aldolase reversible, EC 4.1.2.25
   Dihydroneopterin -> 6-hydroxymethyl dihydropterin + Glycolaldehyde  (cytosol)
   Genes: folB [YPO0648]

99. 6-hydroxymethyl-dihydropterin pyrophosphokinase, EC 2.7.6.3
   6-hydroxymethyl dihydropterin + ATP -> 6-hydroxymethyl-dihydropterin pyrophosphate + AMP + H+  (cytosol)
   Genes: folK [YPO3400]

100. FAD reductase, EC 1.5.1.37, 1.5.1.36, 1.5.1.45
   FAD + H+ + NADH -> FADH2 + NAD+  (cytosol)
   Genes: fre [YPO3768]

101. Formaldehyde dehydrogenase, EC 1.1.1.284
   Hydroxymethylglutathione + NAD+ <-> S-Formylglutathione + H+ + NADH  (cytosol)
   Genes: YPO_RS08490 [YPO1502]

102. S-Formylglutathione hydralase, EC 3.1.2.12
   S-Formylglutathione + H2O -> Formate + Reduced glutathione + H+  (cytosol)
   Genes: fghA [YPO1501]

103. 1-Deoxy-D-xylulose kinase, EC 2.7.1
   ATP + 1-deoxy-D-xylulose -> ADP + 1-deoxy-D-xylulose 5-phosphate + H+  (cytosol)
   Genes: xylB [YPO4039]

104. Erythrose 4-phosphate dehydrogenase, EC 1.2.1.72
   D-Erythrose 4-phosphate + H2O + NAD+ <-> 4-Phospho-D-erythronate + 2 H+ + NADH  (cytosol)
   Genes: epd [YPO0922]

105. Erythronate 4-phosphate (4per) dehydrogenase, EC 1.1.1.290
   4-Phospho-D-erythronate + NAD+ <-> H+ + NADH + 2-Oxo-3-hydroxy-4-phosphobutanoate  (cytosol)
   Genes: pdxB [YPO2763]

106. Fe(III) reduction
   FADH2 + 2 Iron (Fe3+) -> FAD + 2 Fe2+ + 2 H+  (cytosol)
   Genes: fre [YPO3768]

107. GTP diphosphokinase, EC 2.7.6.5
   ATP + GTP -> AMP + Guanosine 3'-diphosphate 5'-triphosphate + H+  (cytosol)
   Genes: relA [YPO3380]

108. Guanosine-5'-triphosphate,3'-diphosphate diphosphatase, EC 3.6.1.40, 3.6.1.11
   Guanosine 3'-diphosphate 5'-triphosphate + H2O -> H+ + Phosphate + Guanosine 3',5'-bis(diphosphate)  (cytosol)
   Genes: ppx [YPO2837]

109. Hydroxymethylpyrimidine kinase (ATP), EC 2.7.1.49
   4-Amino-5-hydroxymethyl-2-methylpyrimidine + ATP -> 4-Amino-2-methyl-5-phosphomethylpyrimidine + ADP + H+  (cytosol)
   Genes: thiD [YPO2859] or pdxY [YPO2368]

110. GTP cyclohydrolase I, EC 3.5.4.16
   GTP + H2O -> 2-Amino-4-hydroxy-6-(erythro-1,2,3-trihydroxypropyl)dihydropteridine triphosphate + Formate + H+  (cytosol)
   Genes: folE [YPO1505]

111. Dihydroneopterin triphosphate pyrophosphatase, EC 3.6.1.67
   2-Amino-4-hydroxy-6-(erythro-1,2,3-trihydroxypropyl)dihydropteridine triphosphate + H2O -> Dihydroneopterin monophosphate + H+ + Diphosphate  (cytosol)
   Genes: nudB [YPO2054] or mutT [YPO0565]

112. GTP cyclohydrolase II (25drapp), EC 3.5.4.25
   GTP + 3 H2O -> 2,5-Diamino-6-(ribosylamino)-4-(3H)-pyrimidinone 5'-phosphate + Formate + 2 H+ + Diphosphate  (cytosol)
   Genes: ribA [YPO2222]

113. Diaminohydroxyphosphoribosylaminopryrimidine deaminase (25drapp), EC 3.5.4.26
   2,5-Diamino-6-(ribosylamino)-4-(3H)-pyrimidinone 5'-phosphate + H2O + H+ -> 5-Amino-6-(5'-phosphoribosylamino)uracil + Ammonium  (cytosol)
   Genes: ribD [YPO3183]

114. 5-amino-6-(5-phosphoribosylamino)uracil reductase, EC 1.1.1.193
   5-Amino-6-(5'-phosphoribosylamino)uracil + H+ + NADPH -> 5-Amino-6-(5'-phosphoribitylamino)uracil + NADP+  (cytosol)
   Genes: ribD [YPO3183]

115. Isochorismate synthase, EC 5.4.4.2
   Chorismate <-> Isochorismate  (cytosol)
   Genes: menF [YPO2528]

116. 3-methyl-2-oxobutanoate hydroxymethyltransferase, EC 2.1.2.11
   3-Methyl-2-oxobutanoate + H2O + 5,10-Methylenetetrahydrofolate -> 2-Dehydropantoate + 5,6,7,8-Tetrahydrofolate  (cytosol)
   Genes: panB [YPO3401]

117. 2-dehydropantoate 2-reductase, EC 1.1.1.169
   2-Dehydropantoate + H+ + NADPH -> NADP+ + (R)-Pantoate  (cytosol)
   Genes: panE [YPO3171] or ilvC [YPO3888]

118. NAD diphosphatase, EC 3.6.1.22, 3.6.1.9
   H2O + NAD+ -> AMP + 2 H+ + NMN  (cytosol)
   Genes: nudC [YPO3736]

119. Nicotinamide-nucleotide adenylyltransferase, EC 2.7.7.18, 2.7.7.1
   ATP + H+ + NMN -> NAD+ + Diphosphate  (cytosol)
   Genes: nadD [YPO2607] or nadR [YPO0444]

120. NAD kinase, EC 2.7.1.23
   ATP + NAD+ -> ADP + H+ + NADP+  (cytosol)
   Genes: nadK [YPO1106]

121. Nicotinamidase, EC 3.5.1.19
   H2O + Nicotinamide -> Nicotinate + Ammonium  (cytosol)
   Genes: pncA [YPO2160]

122. Nicotinic acid mononucleotide pyrophosphorylase, EC 6.3.4.21
   ATP + H2O + Nicotinate + 5-Phospho-alpha-D-ribose 1-diphosphate -> ADP + Nicotinate D-ribonucleotide + Phosphate + Diphosphate  (cytosol)
   Genes: pncB [YPO1413]

123. Pyridoxamine kinase, EC 2.7.1.35
   ATP + Pyridoxamine -> ADP + H+ + Pyridoxamine 5'-phosphate  (cytosol)
   Genes: pdxY [YPO2368]

124. Pyridoxal kinase, EC 2.7.1.35
   ATP + Pyridoxal -> ADP + H+ + Pyridoxal 5'-phosphate  (cytosol)
   Genes: pdxY [YPO2368]

125. Pyridoxine kinase, EC 2.7.1.35
   ATP + Pyridoxine -> ADP + H+ + Pyridoxine 5'-phosphate  (cytosol)
   Genes: pdxY [YPO2368]

126. Thiamine kinase, EC 2.7.1.89
   ATP + Thiamin -> ADP + H+ + Thiamin monophosphate  (cytosol)
   Genes: thiK [YPO1614]